A KEGG ortholog group

## Pathways
Two-component system (map02020)
Biofilm formation - Pseudomonas aeruginosa (map02025)
Biofilm formation - Escherichia coli (map02026)
Flagellar assembly (map02040)
Biofilm formation - Vibrio cholerae (map05111)

## Functional classification
KEGG Orthology (KO) > Brite Hierarchies > Protein families: genetic information processing > Transcription machinery
KEGG Orthology (KO) > Brite Hierarchies > Protein families: signaling and cellular processes > Bacterial motility proteins
Transcription machinery > Prokaryotic type > Bacterial type > RNA polymerase > Sigma factors
Bacterial motility proteins > Flagellar system > Flagellar assembly proteins > Stator

The ortholog described above: RNA polymerase sigma factor FliA
KEGG ortholog K02405
Symbol: fliA, whiG

## Genes in model organisms
Escherichia coli K-12 MG1655: fliA
Bacillus subtilis subsp. subtilis 168: sigD
Pseudomonas aeruginosa PAO1: fliA

## Cross-references
COG: COG1191
GO: 0016987

## References
Potvin E et al. Sigma factors in Pseudomonas aeruginosa. FEMS Microbiol Rev 32:38-55 (2008) doi:10.1111/j.1574-6976.2007.00092.x
Liu X and Matsumura P. An alternative sigma factor controls transcription of flagellar class-III operons in Escherichia coli: gene sequence, overproduction, purification and characterization. Gene 164:81-4 (1995) PMID:7590326
Chater KF et al. The developmental fate of S. coelicolor hyphae depends upon a gene product homologous with the motility sigma factor of B. subtilis. Cell 59:133-43 (1989) PMID:2507166
